Organism: Bacillus cereus (strain 03BB102)

Sub-pathway: GMP from XMP (L-Gln route)
Step 1 of 1: GMP synthase [glutamine-hydrolyzing], gene guaA (BCA_0324), UniProt C1EUB4, EC 6.3.5.2
  XMP + L-glutamine + ATP + H2O = GMP + L-glutamate + AMP + diphosphate + 2 H(+) [RHEA:11680]
  Function: Catalyzes the synthesis of GMP from XMP.
  Evidence for the pathway: by sequence model

Pathway: GMP biosynthesis (purine metabolism) in Bacillus cereus (strain 03BB102).
